Candidate Homo sapiens genes, from OCR of the figure and alias matching: GRB7, JAK2, GRB2, CRK, FYN, MRAS, CDC42, DOCK1, RHEB, FCGR2A, LCK, PRKCZ, MOS, ERBB3, VRK2, BAD, EIF4E, ELK1, SRF, KRAS

Caption: Ingenuity Pathway Analysis of differentially expressed genes of patients with no activating mutation in KRAS, BRAF and PI3KCA classified as oncogenic by the combined model (n=79) versus patients classified as wildtype-like (n=127) The ERK/MEK pathway can be activated by mutations in KRAS, BRAF or PIK3CA (marked with red crosses). In tumours harbouring no activating mutation, the ERK/MEK pathway can be activated by (1) upregulation of RAS, PI3K and mitogen-activated protein kinase family genes (red nodes), (2) upregulation of activator genes (coloured in red) and (3) downregulation of inhibitor genes (coloured in green).
Paper: A combined oncogenic pathway signature of BRAF, KRAS and PI3KCA mutation improves colorectal cancer classification and cetuximab treatment prediction. Sun Tian, et al. Gut. 2013 Apr;62(4):540-549. PMC3596735, F3
Pathway figure: ERK/MEK pathway
